3 reactions in ModelSEED biochemistry, ordered through shared intermediates.

1. rxn25070 | RXN-8685.c | 3-aminomethylindole => L-Tryptophan
2. rxn25071 | RXN-8686.c | S-Adenosyl-L-methionine + 3-aminomethylindole <=> S-Adenosyl-homocysteine + H+ + MAMI | EC 2.1.1.-
3. rxn25072 | RXN-8687.c | S-Adenosyl-L-methionine + MAMI => S-Adenosyl-homocysteine + H+ + Gramine | EC 2.1.1.-

The MetaCyc pathway above is gramine biosynthesis.
Classes: Indole Alkaloid Biosynthesis; Alkaloid Biosynthesis; Nitrogen-Containing Secondary Compound Biosynthesis; Secondary Metabolite Biosynthesis